Kantr (MGI:MGI:1920247)
Organism: Mus musculus
Type: Gene Ontology causal activity model

Annotated activities:
- Kantr acts causally upstream of or within negative regulation of gene expression [PMID 26034286]